# LATS1 (large tumor suppressor kinase 1)

Organism: Homo sapiens
Source: CollecTRI2
Regulator class: candidate transcription cofactor
Content: signed links from curated resources and from text mining of abstracts (ExTRI2); counts in brackets are statements of an increase or a decrease

Activated targets (13):
- DCTN6 (dynactin subunit 6): ExTRI2; PMID 28259899
- TP53 (tumor protein p53): ExTRI2; PMID 15122335
- CDKN1A (cyclin dependent kinase inhibitor 1A): ExTRI2; PMID 28059436
- STK3 (serine/threonine kinase 3): ExTRI2; PMID 17379520
- CDH1 (cadherin 1): ExTRI2; PMID 34869346
- AMOTL2 (angiomotin like 2): ExTRI2; PMID 34515990
- BECN1 (beclin 1): ExTRI2; PMID 31848340
- TP63 (tumor protein p63): ExTRI2; PMID 36824867
- AMOT (angiomotin): ExTRI2; PMID 24101513
- BAX (BCL2 associated X, apoptosis regulator): ExTRI2 (2 up, 0 down); PMID 11850843, 26921249
- PPP3CA (protein phosphatase 3 catalytic subunit alpha): ExTRI2; PMID 34515990
- HTRA2 (HtrA serine peptidase 2): ExTRI2; PMID 16007220
- BBC3 (BCL2 binding component 3): ExTRI2; PMID 17889669

Repressed targets (39):
- LIMK1 (LIM domain kinase 1): ExTRI2 (0 up, 2 down); PMID 15220930
- VEPH1 (ventricular zone expressed PH domain containing 1): SIGNOR (0 up, 3 down); PMID 22055343
- PRMT1 (protein arginine methyltransferase 1): ExTRI2; PMID 31478263
- YAP1 (Yes1 associated transcriptional regulator): ExTRI2 (8 up, 37 down); PMID 34761265, 35003351, 18413746, 37704618, 27531557, 34401209, 26921249, 18256197 and 41 more
- S100A7 (S100 calcium binding protein A7): ExTRI2 (0 up, 2 down); PMID 27907036, 27203549
- BCL2 (BCL2 apoptosis regulator): ExTRI2; PMID 26921249
- VIM (vimentin): ExTRI2; PMID 34869346
- CCNA1 (cyclin A1): ExTRI2; PMID 22909338
- TEAD2 (TEA domain transcription factor 2): ExTRI2; PMID 37414748
- LATS2 (large tumor suppressor kinase 2): ExTRI2 (0 up, 2 down); PMID 23230145
- STAR (steroidogenic acute regulatory protein): ExTRI2 (0 up, 2 down); PMID 35271888, 20407010
- CCN2 (cellular communication network factor 2): ExTRI2 (2 up, 2 down); PMID 26921249, 24101513, 34515990, 20841485, 27765911
- PDXP (pyridoxal phosphatase): ExTRI2; PMID 35526072
- PRL (prolactin): ExTRI2; PMID 35526072
- KLF5 (KLF transcription factor 5): ExTRI2 (0 up, 2 down); PMID 22045023, 22632819
- CCL2 (C-C motif chemokine ligand 2): ExTRI2; PMID 37287755
- CCNA2 (cyclin A2): ExTRI2; PMID 11850843
- SLC6A6 (solute carrier family 6 member 6): ExTRI2; PMID 38031260
- TEAD1 (TEA domain transcription factor 1): ExTRI2; PMID 35821438
- MAP3K11 (mitogen-activated protein kinase kinase kinase 11): ExTRI2; PMID 33875576
- PCNA (proliferating cell nuclear antigen): ExTRI2; PMID 26921249
- ITCH (itchy E3 ubiquitin protein ligase): ExTRI2; PMID 32647339
- GLI1 (GLI family zinc finger 1): ExTRI2; PMID 35003351
- CCND1 (cyclin D1): ExTRI2 (0 up, 2 down); PMID 26921249, 31067451
- FN1 (fibronectin 1): ExTRI2 (0 up, 2 down); PMID 35821438
- PLK1 (polo like kinase 1): ExTRI2 (0 up, 3 down); PMID 22641346
- MMP9 (matrix metallopeptidase 9): ExTRI2 (0 up, 2 down); PMID 26921249, 28259899
- CD163 (CD163 molecule): ExTRI2; PMID 38031260
- NPM1 (nucleophosmin 1): ExTRI2; PMID 26530630
- ARG1 (arginase 1): ExTRI2; PMID 38031260
- AURKA (aurora kinase A): ExTRI2; PMID 37152951
- FGFBP1 (fibroblast growth factor binding protein 1): ExTRI2; PMID 22045023
- MMP7 (matrix metallopeptidase 7): ExTRI2; PMID 30216108
- MGLL (monoglyceride lipase): ExTRI2; PMID 27767105
- MMP2 (matrix metallopeptidase 2): ExTRI2; PMID 26921249
- BMP15 (bone morphogenetic protein 15): ExTRI2; PMID 26040669
- PHLDA2 (pleckstrin homology like domain family A member 2): ExTRI2; PMID 37414748
- CDK1 (cyclin dependent kinase 1): ExTRI2 (0 up, 2 down); PMID 9988269, 11641775
- CLSPN (claspin): ExTRI2; PMID 34431466

Targets with no sign in the literature, given a negative sign by the database's default rules (11):
- TFRC (transferrin receptor): ExTRI2; PMID 37080959
- CDC26 (cell division cycle 26): ExTRI2; PMID 25723520
- MTOR (mechanistic target of rapamycin kinase): ExTRI2; PMID 35003351
- BRCA2 (BRCA2 DNA repair associated): ExTRI2; PMID 25927241
- LOXL2 (lysyl oxidase like 2): ExTRI2; PMID 35271888
- CDC25B (cell division cycle 25B): ExTRI2; PMID 26530630
- PPP1R12A (protein phosphatase 1 regulatory subunit 12A): ExTRI2; PMID 22641346
- RASSF5 (Ras association domain family member 5): ExTRI2; PMID 35295173, 37621640
- NUPR1 (nuclear protein 1, transcriptional regulator): ExTRI2; PMID 27089143
- APC (APC regulator of Wnt signaling pathway): ExTRI2; PMID 25723520
- CDK2 (cyclin dependent kinase 2): ExTRI2; PMID 25927241
